Organism: Salvia miltiorrhiza (Chinese sage)

Member: Copalyl diphosphate synthase CPS1, chloroplastic, gene CPS1, UniProt B8PQ84, EC 5.5.1.12
  (2E,6E,10E)-geranylgeranyl diphosphate => (+)-copalyl diphosphate [RHEA:24316] PMID:19905026
  Cofactors: Mg(2+)
  Location: Plastid, chloroplast
  Function: Involved in tanshinone biosynthesis in hairy roots (PubMed:19905026, PubMed:21082262, PubMed:26077765). Catalyzes the conversion of geranylgeranyl diphosphate (GGPP) to copalyl diphosphate (CPP) (PubMed:19905026, PubMed:21082262, PubMed:26077765).
  Evidence for the pathway: curator inference
Member: Ent-8-alpha-hydroxylabd-13-en-15-yl diphosphate synthase CPS4, chloroplastic, gene CPS4, UniProt A0A0U2D9C5, EC 4.2.1.173
  (2E,6E,10E)-geranylgeranyl diphosphate + H2O => ent-8alpha-hydroxylabd-13-en-15-yl diphosphate [RHEA:54648] PMID:26077765
  Cofactors: Mg(2+)
  Location: Plastid, chloroplast
  Function: Involved in diterpenoid biosynthesis (PubMed:26077765). Catalyzes the conversion of all-trans-geranylgeranyl diphosphate to ent-8alpha-hydroxylabd-13-en-15-yl diphosphate (PubMed:26077765).
  Evidence for the pathway: curator inference
Member: Sugiol synthase, gene CYP76AH3, UniProt A0A0Y0GRS3, EC 1.14.14.65, 1.14.14.60
  ferruginol + 2 reduced [NADPH--hemoprotein reductase] + 2 O2 => sugiol + 2 oxidized [NADPH--hemoprotein reductase] + 3 H2O + 2 H(+) [RHEA:55456] PMID:26682704
  ferruginol + reduced [NADPH--hemoprotein reductase] + O2 => 11-hydroxyferruginol + oxidized [NADPH--hemoprotein reductase] + H2O + H(+) [RHEA:55428] PMID:26682704
  11-hydroxyferruginol + 2 reduced [NADPH--hemoprotein reductase] + 2 O2 => 11-hydroxysugiol + 2 oxidized [NADPH--hemoprotein reductase] + 3 H2O + 2 H(+) [RHEA:55460] PMID:26682704
  Cofactors: heme
  Location: Membrane; Single-pass membrane protein
  Function: Monooxygenase that oxidizes ferruginol to produce sugiol (PubMed:26682704). Oxidizes ferruginol at C-12 to produce 11-hydroxyferruginol (PubMed:26682704). Can oxidize 11-hydroxyferruginol to 11-hydroxysugiol (PubMed:26682704). These products are intermediates in tanshinone biosynthesis (PubMed:26682704).
  Evidence for the pathway: curator inference
Member: 11-hydroxysugiol 20-monooxygenase, gene CYP76AK1, UniProt A0A125QZE2, EC 1.14.14.67
  11-hydroxysugiol + reduced [NADPH--hemoprotein reductase] + O2 => 11,20-dihydroxysugiol + oxidized [NADPH--hemoprotein reductase] + H2O + H(+) [RHEA:55464] PMID:26682704
  11-hydroxyferruginol + reduced [NADPH--hemoprotein reductase] + O2 => 11,20-dihydroxyferruginol + oxidized [NADPH--hemoprotein reductase] + H2O + H(+) [RHEA:55468] PMID:26682704
  Cofactors: heme
  Location: Membrane; Single-pass membrane protein
  Evidence for the pathway: curator inference
Member: Miltiradiene synthase KSL1, chloroplastic, gene KSL1, UniProt C8XPS0, EC 4.2.3.131
  (+)-copalyl diphosphate => miltiradiene + diphosphate [RHEA:33983] PMID:19905026
  Cofactors: Mg(2+)
  Location: Plastid, chloroplast
  Function: Involved in tanshinone biosynthesis in hairy roots (PubMed:19905026, PubMed:21082262). Catalyzes the conversion of copalyl diphosphate (CPP) to miltiradiene (PubMed:19905026, PubMed:21082262).
  Evidence for the pathway: curator inference
Member: Ent-13-epi-manoyl oxide synthase KSL2, chloroplastic, gene KSL2, UniProt H6VLG5, EC 4.2.3.186
  ent-8alpha-hydroxylabd-13-en-15-yl diphosphate => ent-13-epi-manoyl oxide + diphosphate [RHEA:18721] PMID:26077765
  Cofactors: Mg(2+)
  Location: Plastid, chloroplast
  Function: Involved in diterpenoid biosynthesis (PubMed:26077765). Catalyzes the conversion of ent-8alpha-hydroxylabd-13-en-15-yl diphosphate to ent-13-epi-manoyl oxide (PubMed:26077765).
  Evidence for the pathway: curator inference
Member: (-)-5-epieremophilene synthase STPS1, gene STPS1, UniProt A0A1W6GW32, EC 4.2.3.199
  (2E,6E)-farnesyl diphosphate => (-)-5-epi-eremophilene + diphosphate [RHEA:58168] PMID:28487717
  Cofactors: Mg(2+)
  Evidence for the pathway: curator inference
Member: (-)-5-epieremophilene synthase STPS2, gene STPS2, UniProt A0A1W6GW06, EC 4.2.3.199
  (2E,6E)-farnesyl diphosphate => (-)-5-epi-eremophilene + diphosphate [RHEA:58168] PMID:28487717
  Cofactors: Mg(2+)
  Function: Sesquiterpene synthase that catalyzes the conversion of farnesyl diphosphate to (-)-5-epi-eremophilene.
  Evidence for the pathway: curator inference
Member: (-)-5-epieremophilene synthase STPS3, gene STPS3, UniProt A0A1W6GW18, EC 4.2.3.199
  (2E,6E)-farnesyl diphosphate => (-)-5-epi-eremophilene + diphosphate [RHEA:58168] PMID:28487717
  Cofactors: Mg(2+)
  Evidence for the pathway: curator inference

Pathway: terpenoid biosynthesis (secondary metabolite biosynthesis) in Salvia miltiorrhiza (Chinese sage).
